Pathway: 1-deoxy-D-xylulose 5-phosphate biosynthesis
Organism: Cyanothece sp. (strain PCC 7425 / ATCC 29141)

Class: Metabolic intermediate biosynthesis

Sub-pathway: 1-deoxy-D-xylulose 5-phosphate from D-glyceraldehyde 3-phosphate and pyruvate
Step 1 of 1: 1-deoxy-D-xylulose-5-phosphate synthase, gene dxs (Cyan7425_4130), UniProt B8HWL8, EC 2.2.1.7
  D-glyceraldehyde 3-phosphate + pyruvate + H(+) = 1-deoxy-D-xylulose 5-phosphate + CO2 [RHEA:12605]
  Cofactors: Mg(2+), thiamine diphosphate
  Function: Catalyzes the acyloin condensation reaction between C atoms 2 and 3 of pyruvate and glyceraldehyde 3-phosphate to yield 1-deoxy-D-xylulose-5-phosphate (DXP).
  Evidence for the pathway: by sequence model
